MNXR115236: 3-oxo-5beta-steroid 4-dehydrogenase

Reaction: a reduced two electron carrier (MNXM36) + a 3-oxo-Delta(4)-steroid (MNXM735199) = a 3-oxo-5beta-steroid (MNXM725952) + Acceptor (MNXM8975)
Not balanced or not checked.
Compounds:
- a reduced two electron carrier (MNXM36; metacycM:Donor-H2), H4*, charge 0, SMILES [H][*]([H])([H])[H]
- a 3-oxo-Delta(4)-steroid (MNXM735199; chebi:47909), C19H27O*, charge 0, SMILES [*]C1CCC2C3CCC4=CC(=O)CCC4(C)C3CCC12C
- a 3-oxo-5beta-steroid (MNXM725952; chebi:1624), C19H29O*, charge 0, SMILES [*]C1CCC2C3CC[C@@H]4CC(=O)CCC4(C)C3CCC12C
- Acceptor (MNXM8975; keggC:C00028)
EC numbers: 1.3.99.6 (3-oxo-5beta-steroid 4-dehydrogenase)

The same reaction in each source database:
- MetaCyc 3-OXO-5-BETA-STEROID-4-DEHYDROGENASE-RXN: a 3-oxo-5beta-steroid + an oxidized electron carrier = a 3-oxo-Delta4-steroid + a reduced two electron carrier
- ModelSEED rxn17768 (3-oxo-5beta-steroid 4-dehydrogenase; 3-OXO-5-BETA-STEROID-4-DEHYDROGENASE-RXN.c; 3-oxo-5beta-steroid:(acceptor) delta4-oxidoreductase; 3-oxo-5beta-steroid:acceptor delta4-oxidoreductase): 3-Oxo-5-Beta-Steroids + Acceptor = 3-Oxo-Delta-4-Steroids + Donor-H2
